iEC55989_1330: Transport, Outer Membrane Porin (part 1 of 2)
Organism: Escherichia coli 55989
271 reactions and 6 genes.

1. Ribose 5-phosphate transport via diffusion (extracellular to periplasm) (R5Ptex)
   Alpha-D-Ribose 5-phosphate [extracellular space] ⇌ Alpha-D-Ribose 5-phosphate [periplasm]
   Genes: phoE [EC55989_0265] or ompF [EC55989_0978] or ompN [EC55989_1512] or ompC [EC55989_2470]

2. L-rhamnose transport via diffusion (extracellular to periplasm) (RMNtex)
   L-Rhamnose [extracellular space] ⇌ L-Rhamnose [periplasm]
   Genes: ompC [EC55989_2470] or phoE [EC55989_0265] or ompF [EC55989_0978] or ompN [EC55989_1512]

3. Ribose transport via diffusion (extracellular to periplasm) (RIBtex)
   D-Ribose [extracellular space] ⇌ D-Ribose [periplasm]
   Genes: phoE [EC55989_0265] or ompF [EC55989_0978] or ompN [EC55989_1512] or ompC [EC55989_2470]

4. Selenate transport via diffusion (extracellular to periplasm) (SELtex)
   Selenate [extracellular space] ⇌ Selenate [periplasm]
   Genes: ompN [EC55989_1512] or ompF [EC55989_0978] or ompC [EC55989_2470] or phoE [EC55989_0265]

5. Shikimate transport via diffusion (extracellular to periplasm) (SKMtex)
   Shikimate [extracellular space] ⇌ Shikimate [periplasm]
   Genes: phoE [EC55989_0265] or ompF [EC55989_0978] or ompN [EC55989_1512] or ompC [EC55989_2470]

6. D-sorbitol transport via diffusion (extracellular to periplasm) (SBTtex)
   D-Sorbitol [extracellular space] ⇌ D-Sorbitol [periplasm]
   Genes: phoE [EC55989_0265] or ompF [EC55989_0978] or ompN [EC55989_1512] or ompC [EC55989_2470]

7. L-serine transport via diffusion (extracellular to periplasm) (SERtex)
   L-Serine [extracellular space] ⇌ L-Serine [periplasm]
   Genes: phoE [EC55989_0265] or ompF [EC55989_0978] or ompN [EC55989_1512] or ompC [EC55989_2470]

8. (R)-Propane-1,2-diol transport via diffusion (extracellular to periplasm) (12PPDRtex)
   (R)-Propane-1,2-diol [extracellular space] ⇌ (R)-Propane-1,2-diol [periplasm]
   Genes: phoE [EC55989_0265] or ompF [EC55989_0978] or ompN [EC55989_1512] or ompC [EC55989_2470]

9. (S)-Propane-1,2-diol transport via diffusion (extracellular to periplasm) (12PPDStex)
   (S)-Propane-1,2-diol [extracellular space] ⇌ (S)-Propane-1,2-diol [periplasm]
   Genes: phoE [EC55989_0265] or ompF [EC55989_0978] or ompN [EC55989_1512] or ompC [EC55989_2470]

10. 23cAMP transport via diffusion (extracellular to periplasm) (23CAMPtex)
   2',3'-Cyclic AMP [extracellular space] ⇌ 2',3'-Cyclic AMP [periplasm]
   Genes: phoE [EC55989_0265] or ompF [EC55989_0978] or ompN [EC55989_1512] or ompC [EC55989_2470]

11. 23cCMP transport via diffusion (extracellular to periplasm) (23CCMPtex)
   2',3'-Cyclic CMP [extracellular space] ⇌ 2',3'-Cyclic CMP [periplasm]
   Genes: phoE [EC55989_0265] or ompF [EC55989_0978] or ompN [EC55989_1512] or ompC [EC55989_2470]

12. 23cGMP transport via diffusion (extracellular to periplasm) (23CGMPtex)
   2',3'-Cyclic GMP [extracellular space] ⇌ 2',3'-Cyclic GMP [periplasm]
   Genes: phoE [EC55989_0265] or ompF [EC55989_0978] or ompN [EC55989_1512] or ompC [EC55989_2470]

13. 23cUMP transport via diffusion (extracellular to periplasm) (23CUMPtex)
   2',3'-Cyclic UMP [extracellular space] ⇌ 2',3'-Cyclic UMP [periplasm]
   Genes: phoE [EC55989_0265] or ompF [EC55989_0978] or ompN [EC55989_1512] or ompC [EC55989_2470]

14. 2,3-diaminopropionate transport via diffusion (23DAPPAtex)
   2,3-diaminopropionate [extracellular space] ⇌ 2,3-diaminopropionate [periplasm]
   Genes: phoE [EC55989_0265] or ompF [EC55989_0978] or ompN [EC55989_1512] or ompC [EC55989_2470]

15. Meso-2,6-Diaminoheptanedioate transport via diffusion (extracellular to periplasm) (26DAHtex)
   Meso-2,6-Diaminoheptanedioate [extracellular space] ⇌ Meso-2,6-Diaminoheptanedioate [periplasm]
   Genes: phoE [EC55989_0265] or ompF [EC55989_0978] or ompN [EC55989_1512] or ompC [EC55989_2470]

16. Dihydroxyphenylacetaldehyde transport via diffusion (extracellular to periplasm) (34dhpactex)
   3,4-Dihydroxyphenylacetaldehyde [extracellular space] ⇌ 3,4-Dihydroxyphenylacetaldehyde [periplasm]
   Genes: phoE [EC55989_0265] or ompF [EC55989_0978] or ompN [EC55989_1512] or ompC [EC55989_2470]

17. 3AMP transport via diffusion (extracellular to periplasm) (3AMPtex)
   3 AMP [extracellular space] ⇌ 3 AMP [periplasm]
   Genes: phoE [EC55989_0265] or ompF [EC55989_0978] or ompN [EC55989_1512] or ompC [EC55989_2470]

18. 3CMP transport via diffusion (extracellular to periplasm) (3CMPtex)
   3 CMP [extracellular space] ⇌ 3 CMP [periplasm]
   Genes: phoE [EC55989_0265] or ompF [EC55989_0978] or ompN [EC55989_1512] or ompC [EC55989_2470]

19. 3GMP transport via diffusion (extracellular to periplasm) (3GMPtex)
   Guanosine 3 phosphate [extracellular space] ⇌ Guanosine 3 phosphate [periplasm]
   Genes: ompF [EC55989_0978] or ompN [EC55989_1512] or ompC [EC55989_2470] or phoE [EC55989_0265]

20. 3-hydroxypropionate transport via diffusion (extracellular to periplasm) (3HPPtex)
   3-Hydroxypropanoate [extracellular space] ⇌ 3-Hydroxypropanoate [periplasm]
   Genes: ompN [EC55989_1512] or ompF [EC55989_0978] or ompC [EC55989_2470] or phoE [EC55989_0265]

21. 4-aminobutyrate transport via diffusion (extracellular to periplasm) (ABUTtex)
   4-Aminobutanoate [extracellular space] ⇌ 4-Aminobutanoate [periplasm]
   Genes: phoE [EC55989_0265] or ompF [EC55989_0978] or ompN [EC55989_1512] or ompC [EC55989_2470]

22. LalaDgluMdap (tripeptide) transport via diffusion (extracellular to periplasm) (3PEPTtex)
   L-alanine-D-glutamate-meso-2,6-diaminoheptanedioate [extracellular space] ⇌ L-alanine-D-glutamate-meso-2,6-diaminoheptanedioate [periplasm]
   Genes: phoE [EC55989_0265] or ompF [EC55989_0978] or ompN [EC55989_1512] or ompC [EC55989_2470]

23. 3UMP transport via diffusion (extracellular to periplasm) (3UMPtex)
   3 UMP [extracellular space] ⇌ 3 UMP [periplasm]
   Genes: phoE [EC55989_0265] or ompF [EC55989_0978] or ompN [EC55989_1512] or ompC [EC55989_2470]

24. 4-hydroxyphenylacetaldehyde transport via diffusion (extracellular to periplasm) (4HOXPACDtex)
   4-Hydroxyphenylacetaldehyde [extracellular space] ⇌ 4-Hydroxyphenylacetaldehyde [periplasm]
   Genes: phoE [EC55989_0265] or ompF [EC55989_0978] or ompN [EC55989_1512] or ompC [EC55989_2470]

25. Acetoacetate transport via diffusion (extracellular to periplasm) (ACACtex)
   Acetoacetate [extracellular space] ⇌ Acetoacetate [periplasm]
   Genes: phoE [EC55989_0265] or ompF [EC55989_0978] or ompN [EC55989_1512] or ompC [EC55989_2470]

26. Acetaldehyde transport via diffusion (extracellular to periplasm) (ACALDtex)
   Acetaldehyde [extracellular space] ⇌ Acetaldehyde [periplasm]
   Genes: phoE [EC55989_0265] or ompF [EC55989_0978] or ompN [EC55989_1512] or ompC [EC55989_2470]

27. LalaDgluMdapDala (pentapeptide) transport via diffusion (extracellular to periplasm) (4PEPTtex)
   L-alanine-D-glutamate-meso-2,6-diaminoheptanedioate-D-alanine [extracellular space] ⇌ L-alanine-D-glutamate-meso-2,6-diaminoheptanedioate-D-alanine [periplasm]
   Genes: phoE [EC55989_0265] or ompF [EC55989_0978] or ompN [EC55989_1512] or ompC [EC55989_2470]

28. N-acetyl-D-galactosamine 1-phosphate transport via diffusion (extracellular to periplasm) (ACGAL1Ptex)
   N-Acetyl-D-galactosamine 1-phosphate [extracellular space] ⇌ N-Acetyl-D-galactosamine 1-phosphate [periplasm]
   Genes: phoE [EC55989_0265] or ompF [EC55989_0978] or ompN [EC55989_1512] or ompC [EC55989_2470]

29. 5-Dehydro-D-gluconate transport via diffusion (extracellular to periplasm) (5DGLCNtex)
   5-Dehydro-D-gluconate [extracellular space] ⇌ 5-Dehydro-D-gluconate [periplasm]
   Genes: phoE [EC55989_0265] or ompF [EC55989_0978] or ompC [EC55989_2470] or ompN [EC55989_1512]

30. 5-Methylthio-D-ribose transport via proton diffusion (extracellular to periplasm) (5MTRtex)
   5-Methylthio-D-ribose [extracellular space] ⇌ 5-Methylthio-D-ribose [periplasm]
   Genes: ompN [EC55989_1512] or ompF [EC55989_0978] or ompC [EC55989_2470] or phoE [EC55989_0265]

31. N-acetyl-D-galactosamine transport via diffusion (extracellular to periplasm) (ACGALtex)
   N-Acetyl-D-galactosamine [extracellular space] ⇌ N-Acetyl-D-galactosamine [periplasm]
   Genes: phoE [EC55989_0265] or ompF [EC55989_0978] or ompN [EC55989_1512] or ompC [EC55989_2470]

32. N-acetyl-D-glucosamine 1-phosphate transport via diffusion (extracellular to periplasm) (ACGAM1Ptex)
   N-Acetyl-D-glucosamine 1-phosphate [extracellular space] ⇌ N-Acetyl-D-glucosamine 1-phosphate [periplasm]
   Genes: phoE [EC55989_0265] or ompF [EC55989_0978] or ompN [EC55989_1512] or ompC [EC55989_2470]

33. N-Acetyl-D-glucosamine transport via diffusion (extracellular to periplasm) (ACGAtex)
   N-Acetyl-D-glucosamine [extracellular space] ⇌ N-Acetyl-D-glucosamine [periplasm]
   Genes: phoE [EC55989_0265] or ompF [EC55989_0978] or ompN [EC55989_1512] or ompC [EC55989_2470]

34. N-acetyl-D-mannosamine transport via diffusion (extracellular to periplasm) (ACMANAtex)
   N-Acetyl-D-mannosamine [extracellular space] ⇌ N-Acetyl-D-mannosamine [periplasm]
   Genes: phoE [EC55989_0265] or ompF [EC55989_0978] or ompN [EC55989_1512] or ompC [EC55989_2470]

35. N-acetylmuramate transport via diffusion (extracellular to periplasm) (ACMUMtex)
   N-Acetylmuramate [extracellular space] → N-Acetylmuramate [periplasm]
   Genes: phoE [EC55989_0265] or ompF [EC55989_0978] or ompN [EC55989_1512] or ompC [EC55989_2470]

36. O-Acetyl-L-serine transport via diffusion (extracellular to periplasm) (ACSERtex)
   O-Acetyl-L-serine [extracellular space] ⇌ O-Acetyl-L-serine [periplasm]
   Genes: ompN [EC55989_1512] or ompC [EC55989_2470] or phoE [EC55989_0265] or ompF [EC55989_0978]

37. Acetate transport via diffusion (extracellular to periplasm) (ACtex)
   Acetate [extracellular space] ⇌ Acetate [periplasm]
   Genes: phoE [EC55989_0265] or ompF [EC55989_0978] or ompN [EC55989_1512] or ompC [EC55989_2470]

38. Adenine transport via diffusion (extracellular to periplasm) (ADEtex)
   Adenine [extracellular space] ⇌ Adenine [periplasm]
   Genes: phoE [EC55989_0265] or ompF [EC55989_0978] or ompN [EC55989_1512] or ompC [EC55989_2470]

39. Agmatine transport via diffusion (extracellular to periplasm) (AGMtex)
   Agmatine [extracellular space] ⇌ Agmatine [periplasm]
   Genes: phoE [EC55989_0265] or ompF [EC55989_0978] or ompN [EC55989_1512] or ompC [EC55989_2470]

40. D-alanyl-D-alanine (DalaDala) transport via diffusion (extracellular to periplasm) (ALAALAtex)
   D-Alanyl-D-alanine [extracellular space] ⇌ D-Alanyl-D-alanine [periplasm]
   Genes: phoE [EC55989_0265] or ompF [EC55989_0978] or ompN [EC55989_1512] or ompC [EC55989_2470]

41. Alpha-ketoglutarate transport via diffusion (extracellular to periplasm) (AKGtex)
   2-Oxoglutarate [extracellular space] ⇌ 2-Oxoglutarate [periplasm]
   Genes: phoE [EC55989_0265] or ompF [EC55989_0978] or ompN [EC55989_1512] or ompC [EC55989_2470]

42. L-alanine transport via diffusion (extracellular to periplasm) (ALAtex)
   L-Alanine [extracellular space] ⇌ L-Alanine [periplasm]
   Genes: phoE [EC55989_0265] or ompF [EC55989_0978] or ompN [EC55989_1512] or ompC [EC55989_2470]

43. Allantoin transport via diffusion (extracellular to periplasm) (ALLTNtex)
   Allantoin [extracellular space] ⇌ Allantoin [periplasm]
   Genes: phoE [EC55989_0265] or ompF [EC55989_0978] or ompN [EC55989_1512] or ompC [EC55989_2470]

44. Allose transport via diffusion (extracellular to periplasm) (ALLtex)
   D-Allose [extracellular space] ⇌ D-Allose [periplasm]
   Genes: phoE [EC55989_0265] or ompF [EC55989_0978] or ompN [EC55989_1512] or ompC [EC55989_2470]

45. AMP transport via diffusion (extracellular to periplasm) (AMPtex)
   AMP [extracellular space] ⇌ AMP [periplasm]
   Genes: ompC [EC55989_2470] or ompF [EC55989_0978] or ompN [EC55989_1512] or phoE [EC55989_0265]

46. GlcNAc-anhMurNAc transport via diffusion (extracellular to periplasm) (ANHGMtex)
   N-Acetyl-D-glucosamine(anhydrous)N-Acetylmuramic acid [extracellular space] ⇌ N-Acetyl-D-glucosamine(anhydrous)N-Acetylmuramic acid [periplasm]
   Genes: phoE [EC55989_0265] or ompF [EC55989_0978] or ompN [EC55989_1512] or ompC [EC55989_2470]

47. L-arabinose transport via diffusion (extracellular to periplasm) (ARBtex)
   L-Arabinose [extracellular space] ⇌ L-Arabinose [periplasm]
   Genes: phoE [EC55989_0265] or ompF [EC55989_0978] or ompN [EC55989_1512] or ompC [EC55989_2470]

48. L-arginine transport via diffusion (extracellular to periplasm) (ARGtex)
   L-Arginine [extracellular space] ⇌ L-Arginine [periplasm]
   Genes: phoE [EC55989_0265] or ompF [EC55989_0978] or ompN [EC55989_1512] or ompC [EC55989_2470]

49. Arbutin transport via diffusion (extracellular to periplasm) (ARBTtex)
   Arbutin [extracellular space] → Arbutin [periplasm]
   Genes: ompC [EC55989_2470] or ompN [EC55989_1512] or phoE [EC55989_0265] or ompF [EC55989_0978]

50. L-ascorbate transport via diffusion (extracellular to periplasm) (ASCBtex)
   L-Ascorbate [extracellular space] ⇌ L-Ascorbate [periplasm]
   Genes: phoE [EC55989_0265] or ompF [EC55989_0978] or ompN [EC55989_1512] or ompC [EC55989_2470]

51. L-asparagine transport via diffusion (extracellular to periplasm) (ASNtex)
   L-Asparagine [extracellular space] ⇌ L-Asparagine [periplasm]
   Genes: phoE [EC55989_0265] or ompF [EC55989_0978] or ompN [EC55989_1512] or ompC [EC55989_2470]

52. Arsenite transport via diffusion (extracellular to periplasm) (ASO3tex)
   Arsenite [extracellular space] ⇌ Arsenite [periplasm]
   Genes: phoE [EC55989_0265] or ompF [EC55989_0978] or ompN [EC55989_1512] or ompC [EC55989_2470]

53. L-aspartate transport via diffusion (extracellular to periplasm) (ASPtex)
   L-Aspartate [extracellular space] ⇌ L-Aspartate [periplasm]
   Genes: phoE [EC55989_0265] or ompF [EC55989_0978] or ompN [EC55989_1512] or ompC [EC55989_2470]

54. Beta-alanine transport via diffusion (extracellular to periplasm) (BALAtex)
   Beta-Alanine [extracellular space] ⇌ Beta-Alanine [periplasm]
   Genes: phoE [EC55989_0265] or ompF [EC55989_0978] or ompN [EC55989_1512] or ompC [EC55989_2470]

55. Biotin transport via diffusion (extracellular to periplasm) (BTNtex)
   Biotin [extracellular space] ⇌ Biotin [periplasm]
   Genes: ompC [EC55989_2470] or ompN [EC55989_1512] or phoE [EC55989_0265] or ompF [EC55989_0978]

56. Butanesulfonate transport via diffusion (extracellular to periplasm) (BUTSO3tex)
   Butanesulfonate [extracellular space] ⇌ Butanesulfonate [periplasm]
   Genes: phoE [EC55989_0265] or ompF [EC55989_0978] or ompN [EC55989_1512] or ompC [EC55989_2470]

57. Butyrate transport via diffusion (extracellular to periplasm) (BUTtex)
   Butyrate (n-C4:0) [extracellular space] ⇌ Butyrate (n-C4:0) [periplasm]
   Genes: phoE [EC55989_0265] or ompF [EC55989_0978] or ompN [EC55989_1512] or ompC [EC55989_2470]

58. Calcium (Ca+2) transport via diffusion (extracellular to periplasm) (CA2tex), EC 3.6.3.8
   Calcium [extracellular space] ⇌ Calcium [periplasm]
   Genes: phoE [EC55989_0265] or ompF [EC55989_0978] or ompN [EC55989_1512] or ompC [EC55989_2470]

59. Cadmium (Cd+2) transport via diffusion (extracellular to periplasm) (CD2tex)
   Cadmium [extracellular space] ⇌ Cadmium [periplasm]
   Genes: phoE [EC55989_0265] or ompF [EC55989_0978] or ompN [EC55989_1512] or ompC [EC55989_2470]

60. Citrate transport via diffusion (extracellular to periplasm) (CITtex)
   Citrate [extracellular space] ⇌ Citrate [periplasm]
   Genes: phoE [EC55989_0265] or ompF [EC55989_0978] or ompN [EC55989_1512] or ompC [EC55989_2470]

61. L-Cysteinylglycine transport via diffusion (extracellular to periplasm) (CGLYtex)
   Cys Gly [extracellular space] ⇌ Cys Gly [periplasm]
   Genes: phoE [EC55989_0265] or ompF [EC55989_0978] or ompN [EC55989_1512] or ompC [EC55989_2470]

62. Choline transport via diffusion (extracellular to periplasm) (CHLtex)
   Choline [extracellular space] ⇌ Choline [periplasm]
   Genes: phoE [EC55989_0265] or ompF [EC55989_0978] or ompN [EC55989_1512] or ompC [EC55989_2470]

63. Chloramphenicol transport via diffusion (extracellular to periplasm) (CMtex)
   Chloramphenicol [extracellular space] ⇌ Chloramphenicol [periplasm]
   Genes: ompN [EC55989_1512] or ompC [EC55989_2470] or ompF [EC55989_0978] or phoE [EC55989_0265]

64. CO2 transport via diffusion (extracellular to periplasm) (CO2tex)
   CO2 [extracellular space] ⇌ CO2 [periplasm]
   Genes: phoE [EC55989_0265] or ompF [EC55989_0978] or ompN [EC55989_1512] or ompC [EC55989_2470]

65. Chitobiose transport via diffusion (extracellular to periplasm) (CHTBStex)
   N,N'-diacetylchitobiose [extracellular space] ⇌ N,N'-diacetylchitobiose [periplasm]
   Genes: ompC [EC55989_2470] or ompF [EC55989_0978] or ompN [EC55989_1512] or phoE [EC55989_0265]

66. Cobalt (Co+2) transport via diffusion (extracellular to periplasm) (COBALT2tex)
   Co2+ [extracellular space] ⇌ Co2+ [periplasm]
   Genes: phoE [EC55989_0265] or ompF [EC55989_0978] or ompN [EC55989_1512] or ompC [EC55989_2470]

67. Chloride (Cl-1) transport via diffusion (extracellular to periplasm) (CLtex)
   Chloride [extracellular space] ⇌ Chloride [periplasm]
   Genes: phoE [EC55989_0265] or ompF [EC55989_0978] or ompN [EC55989_1512] or ompC [EC55989_2470]

68. L-carnitine transport via diffusion (extracellular to periplasm) (CRNtex)
   L-Carnitine [extracellular space] ⇌ L-Carnitine [periplasm]
   Genes: phoE [EC55989_0265] or ompF [EC55989_0978] or ompN [EC55989_1512] or ompC [EC55989_2470]

69. D-carnitine transport via diffusion (extracellular to periplasm) (CRNDtex)
   D-Carnitine [extracellular space] ⇌ D-Carnitine [periplasm]
   Genes: ompN [EC55989_1512] or ompC [EC55989_2470] or ompF [EC55989_0978] or phoE [EC55989_0265]

70. CMP transport via diffusion (extracellular to periplasm) (CMPtex)
   CMP [extracellular space] ⇌ CMP [periplasm]
   Genes: phoE [EC55989_0265] or ompF [EC55989_0978] or ompN [EC55989_1512] or ompC [EC55989_2470]

71. Cytosine transport via diffusion (extracellular to periplasm) (CSNtex)
   Cytosine [extracellular space] ⇌ Cytosine [periplasm]
   Genes: phoE [EC55989_0265] or ompF [EC55989_0978] or ompN [EC55989_1512] or ompC [EC55989_2470]

72. Copper (Cu+2) transport via diffusion (extracellular to periplasm) (CU2tex)
   Copper [extracellular space] ⇌ Copper [periplasm]
   Genes: ompC [EC55989_2470] or phoE [EC55989_0265] or ompF [EC55989_0978] or ompN [EC55989_1512]

73. Copper (Cu+1) transport via diffusion (extracellular to periplasm) (CUtex)
   Cu+ [extracellular space] ⇌ Cu+ [periplasm]
   Genes: phoE [EC55989_0265] or ompF [EC55989_0978] or ompN [EC55989_1512] or ompC [EC55989_2470]

74. Cyanide transport via diffusion (extracellular to periplasm) (CYANtex)
   Hydrogen cyanide [extracellular space] ⇌ Hydrogen cyanide [periplasm]
   Genes: phoE [EC55989_0265] or ompF [EC55989_0978] or ompN [EC55989_1512] or ompC [EC55989_2470]

75. Cyanate transport via diffusion (extracellular to periplasm) (CYNTtex)
   Cyanate [extracellular space] ⇌ Cyanate [periplasm]
   Genes: phoE [EC55989_0265] or ompF [EC55989_0978] or ompN [EC55989_1512] or ompC [EC55989_2470]

76. Cytidine transport via diffusion (extracellular to periplasm) (CYTDtex)
   Cytidine [extracellular space] ⇌ Cytidine [periplasm]
   Genes: phoE [EC55989_0265] or ompF [EC55989_0978] or ompN [EC55989_1512] or ompC [EC55989_2470]

77. D-cysteine transport via diffusion (extracellular to periplasm) (CYSDtex)
   D-Cysteine [extracellular space] ⇌ D-Cysteine [periplasm]
   Genes: phoE [EC55989_0265] or ompF [EC55989_0978] or ompN [EC55989_1512] or ompC [EC55989_2470]

78. D-lactate transport via diffusion (extracellular to periplasm) (D_LACtex)
   D-Lactate [extracellular space] ⇌ D-Lactate [periplasm]
   Genes: phoE [EC55989_0265] or ompF [EC55989_0978] or ompN [EC55989_1512] or ompC [EC55989_2470]

79. DAMP transport via diffusion (extracellular to periplasm) (DAMPtex)
   DAMP [extracellular space] ⇌ DAMP [periplasm]
   Genes: phoE [EC55989_0265] or ompF [EC55989_0978] or ompN [EC55989_1512] or ompC [EC55989_2470]

80. D-Alanine transport via diffusion (extracellular to periplasm) (DALAtex)
   D-Alanine [extracellular space] ⇌ D-Alanine [periplasm]
   Genes: phoE [EC55989_0265] or ompF [EC55989_0978] or ompN [EC55989_1512] or ompC [EC55989_2470]

81. 1,5-Diaminopentane transport via diffusion (extracellular to periplasm) (DAPtex)
   1,5-Diaminopentane [extracellular space] ⇌ 1,5-Diaminopentane [periplasm]
   Genes: phoE [EC55989_0265] or ompF [EC55989_0978] or ompN [EC55989_1512] or ompC [EC55989_2470]

82. L-cysteine transport via diffusion (extracellular to periplasm) (CYStex)
   L-Cysteine [extracellular space] ⇌ L-Cysteine [periplasm]
   Genes: phoE [EC55989_0265] or ompF [EC55989_0978] or ompN [EC55989_1512] or ompC [EC55989_2470]

83. Decanoate transport via diffusion (extracellular to periplasm) (DCAtex)
   Decanoate (n-C10:0) [extracellular space] ⇌ Decanoate (n-C10:0) [periplasm]
   Genes: phoE [EC55989_0265] or ompF [EC55989_0978] or ompN [EC55989_1512] or ompC [EC55989_2470]

84. DCMP transport via diffusion (extracellular to periplasm) (DCMPtex)
   DCMP [extracellular space] ⇌ DCMP [periplasm]
   Genes: phoE [EC55989_0265] or ompF [EC55989_0978] or ompN [EC55989_1512] or ompC [EC55989_2470]

85. 2-dehydro-3-deoxy-D-gluconate transport via diffusion (extracellular to periplasm) (DDGLCNtex)
   2-Dehydro-3-deoxy-D-gluconate [extracellular space] ⇌ 2-Dehydro-3-deoxy-D-gluconate [periplasm]
   Genes: ompF [EC55989_0978] or ompN [EC55989_1512] or ompC [EC55989_2470] or phoE [EC55989_0265]

86. DGMP transport via diffusion (extracellular to periplasm) (DGMPtex)
   DGMP [extracellular space] ⇌ DGMP [periplasm]
   Genes: phoE [EC55989_0265] or ompF [EC55989_0978] or ompN [EC55989_1512] or ompC [EC55989_2470]

87. Deoxyguanosine transport via diffusion (extracellular to periplasm) (DGSNtex)
   Deoxyguanosine [extracellular space] ⇌ Deoxyguanosine [periplasm]
   Genes: phoE [EC55989_0265] or ompF [EC55989_0978] or ompN [EC55989_1512] or ompC [EC55989_2470]

88. Dihydroxyacetone transport via diffusion (extracellular to periplasm) (DHAtex)
   Dihydroxyacetone [extracellular space] ⇌ Dihydroxyacetone [periplasm]
   Genes: phoE [EC55989_0265] or ompF [EC55989_0978] or ompN [EC55989_1512] or ompC [EC55989_2470]

89. DIMP transport via diffusion (extracellular to periplasm) (DIMPtex)
   DIMP C10H12N4O7P [extracellular space] ⇌ DIMP C10H12N4O7P [periplasm]
   Genes: phoE [EC55989_0265] or ompF [EC55989_0978] or ompN [EC55989_1512] or ompC [EC55989_2470]

90. Deoxyinosine transport via diffusion (extracellular to periplasm) (DINStex)
   Deoxyinosine [extracellular space] ⇌ Deoxyinosine [periplasm]
   Genes: phoE [EC55989_0265] or ompF [EC55989_0978] or ompN [EC55989_1512] or ompC [EC55989_2470]

91. Dimethyl sulfoxide transport via diffusion (extracellular to periplasm) (DMSOtex)
   Dimethyl sulfoxide [extracellular space] ⇌ Dimethyl sulfoxide [periplasm]
   Genes: phoE [EC55989_0265] or ompF [EC55989_0978] or ompN [EC55989_1512] or ompC [EC55989_2470]

92. Dimethyl sulfide transport via diffusion (extracellular to periplasm) (DMStex)
   Dimethyl sulfide [extracellular space] ⇌ Dimethyl sulfide [periplasm]
   Genes: phoE [EC55989_0265] or ompF [EC55989_0978] or ompN [EC55989_1512] or ompC [EC55989_2470]

93. Dopamine transport via diffusion (extracellular to periplasm) (DOPAtex)
   Dopamine [extracellular space] ⇌ Dopamine [periplasm]
   Genes: phoE [EC55989_0265] or ompF [EC55989_0978] or ompN [EC55989_1512] or ompC [EC55989_2470]

94. Doxorubicin transport via diffusion (extracellular to periplasm) (DOXRBCNtex)
   Doxorubicin [extracellular space] ⇌ Doxorubicin [periplasm]
   Genes: ompN [EC55989_1512] or ompC [EC55989_2470] or ompF [EC55989_0978] or phoE [EC55989_0265]

95. D-serine transport via diffusion (extracellular to periplasm) (DSERtex)
   D-Serine [extracellular space] ⇌ D-Serine [periplasm]
   Genes: phoE [EC55989_0265] or ompF [EC55989_0978] or ompN [EC55989_1512] or ompC [EC55989_2470]

96. DTMP transport via diffusion (extracellular to periplasm) (DTMPtex)
   DTMP [extracellular space] ⇌ DTMP [periplasm]
   Genes: phoE [EC55989_0265] or ompF [EC55989_0978] or ompN [EC55989_1512] or ompC [EC55989_2470]

97. DUMP transport via diffusion (extracellular to periplasm) (DUMPtex)
   DUMP [extracellular space] ⇌ DUMP [periplasm]
   Genes: phoE [EC55989_0265] or ompF [EC55989_0978] or ompN [EC55989_1512] or ompC [EC55989_2470]

98. Ethanolamine transport via diffusion (extracellular) (ETHAtex)
   Ethanolamine [extracellular space] ⇌ Ethanolamine [periplasm]
   Genes: phoE [EC55989_0265] or ompF [EC55989_0978] or ompN [EC55989_1512] or ompC [EC55989_2470]

99. Ethanesulfonate transport via diffusion (extracellular to periplasm) (ETHSO3tex)
   Ethanesulfonate [extracellular space] ⇌ Ethanesulfonate [periplasm]
   Genes: phoE [EC55989_0265] or ompF [EC55989_0978] or ompN [EC55989_1512] or ompC [EC55989_2470]

100. Ethanol transport via diffusion (extracellular to periplasm) (ETOHtex)
   Ethanol [extracellular space] ⇌ Ethanol [periplasm]
   Genes: phoE [EC55989_0265] or ompF [EC55989_0978] or ompN [EC55989_1512] or ompC [EC55989_2470]

101. Fructose 6-phosphate transport via diffusion (extracellular to periplasm) (F6Ptex)
   D-Fructose 6-phosphate [extracellular space] ⇌ D-Fructose 6-phosphate [periplasm]
   Genes: phoE [EC55989_0265] or ompF [EC55989_0978] or ompN [EC55989_1512] or ompC [EC55989_2470]

102. Iron (III) transport via diffusion (extracellular to periplasm) (FE3tex)
   Iron (Fe3+) [extracellular space] ⇌ Iron (Fe3+) [periplasm]
   Genes: phoE [EC55989_0265] or ompF [EC55989_0978] or ompN [EC55989_1512] or ompC [EC55989_2470]

103. Fructoselysine transporter via diffusion (extracellular) (FRULYStex)
   Fructoselysine [extracellular space] ⇌ Fructoselysine [periplasm]
   Genes: phoE [EC55989_0265] or ompF [EC55989_0978] or ompN [EC55989_1512] or ompC [EC55989_2470]

104. D-fructuronate transport via diffusion (extracellular) (FRUURtex)
   D-Fructuronate [extracellular space] ⇌ D-Fructuronate [periplasm]
   Genes: phoE [EC55989_0265] or ompF [EC55989_0978] or ompN [EC55989_1512] or ompC [EC55989_2470]

105. D-fructose transport via diffusion (extracellular to periplasm) (FRUtex)
   D-Fructose [extracellular space] ⇌ D-Fructose [periplasm]
   Genes: phoE [EC55989_0265] or ompF [EC55989_0978] or ompN [EC55989_1512] or ompC [EC55989_2470]

106. L-fucose transport via diffusion (extracellular to periplasm) (FUCtex)
   L-Fucose [extracellular space] ⇌ L-Fucose [periplasm]
   Genes: phoE [EC55989_0265] or ompF [EC55989_0978] or ompN [EC55989_1512] or ompC [EC55989_2470]

107. Fumarate transport via diffusion (extracellular to periplasm) (FUMtex)
   Fumarate [extracellular space] ⇌ Fumarate [periplasm]
   Genes: phoE [EC55989_0265] or ompF [EC55989_0978] or ompN [EC55989_1512] or ompC [EC55989_2470]

108. Fusidic acid transport via diffusion (extracellular to periplasm) (FUSAtex)
   Fusidic acid [extracellular space] ⇌ Fusidic acid [periplasm]
   Genes: ompN [EC55989_1512] or ompC [EC55989_2470] or ompF [EC55989_0978] or phoE [EC55989_0265]

109. D-glucose 1-phosphate transport via diffusion (G1Ptex)
   D-Glucose 1-phosphate [extracellular space] ⇌ D-Glucose 1-phosphate [periplasm]
   Genes: phoE [EC55989_0265] or ompF [EC55989_0978] or ompN [EC55989_1512] or ompC [EC55989_2470]

110. Glycero-3-phosphocholine transport via diffusion (extracellular to periplasm) (G3PCtex)
   Sn-Glycero-3-phosphocholine [extracellular space] ⇌ Sn-Glycero-3-phosphocholine [periplasm]
   Genes: phoE [EC55989_0265] or ompF [EC55989_0978] or ompN [EC55989_1512] or ompC [EC55989_2470]

111. Formaldehyde transport via diffusion (extracellular to periplasm) (FALDtex)
   Formaldehyde [extracellular space] ⇌ Formaldehyde [periplasm]
   Genes: phoE [EC55989_0265] or ompF [EC55989_0978] or ompN [EC55989_1512] or ompC [EC55989_2470]

112. Glycero-3-phosphoethanolamine transport via diffusion (extracellular to periplasm) (G3PEtex)
   Sn-Glycero-3-phosphoethanolamine [extracellular space] ⇌ Sn-Glycero-3-phosphoethanolamine [periplasm]
   Genes: ompF [EC55989_0978] or ompN [EC55989_1512] or ompC [EC55989_2470] or phoE [EC55989_0265]

113. Glycerophoglycerol transport via diffusion (extracellular to periplasm) (G3PGtex)
   Glycerophosphoglycerol [extracellular space] ⇌ Glycerophosphoglycerol [periplasm]
   Genes: phoE [EC55989_0265] or ompF [EC55989_0978] or ompN [EC55989_1512] or ompC [EC55989_2470]

114. Formate transport via diffusion (extracellular to periplasm) (FORtex)
   Formate [extracellular space] ⇌ Formate [periplasm]
   Genes: phoE [EC55989_0265] or ompF [EC55989_0978] or ompN [EC55989_1512] or ompC [EC55989_2470]

115. Glycero-3-phospho-1-inositol transport via diffusion (extracellular to periplasm) (G3PItex)
   Sn-Glycero-3-phospho-1-inositol [extracellular space] ⇌ Sn-Glycero-3-phospho-1-inositol [periplasm]
   Genes: phoE [EC55989_0265] or ompF [EC55989_0978] or ompN [EC55989_1512] or ompC [EC55989_2470]

116. Glycerophosphserine transport via diffusion (extracellular to periplasm) (G3PStex)
   Glycerophosphoserine [extracellular space] ⇌ Glycerophosphoserine [periplasm]
   Genes: phoE [EC55989_0265] or ompF [EC55989_0978] or ompN [EC55989_1512] or ompC [EC55989_2470]

117. GDP transport via diffusion (extracellular to periplasm) (GDPtex)
   GDP [extracellular space] ⇌ GDP [periplasm]
   Genes: ompN [EC55989_1512] or ompC [EC55989_2470] or ompF [EC55989_0978] or phoE [EC55989_0265]

118. Glucose 6-phosphate transport via diffusion (extracellular to periplasm) (G6Ptex)
   D-Glucose 6-phosphate [extracellular space] ⇌ D-Glucose 6-phosphate [periplasm]
   Genes: phoE [EC55989_0265] or ompF [EC55989_0978] or ompN [EC55989_1512] or ompC [EC55989_2470]

119. D-galactose 1-phosphate transport via diffusion (extracellular to periplasm) (GAL1Ptex)
   Alpha-D-Galactose 1-phosphate [extracellular space] ⇌ Alpha-D-Galactose 1-phosphate [periplasm]
   Genes: phoE [EC55989_0265] or ompF [EC55989_0978] or ompN [EC55989_1512] or ompC [EC55989_2470]

120. Beta D-galactose transport via diffusion (extracellular to periplasm) (GALBDtex)
   Beta D-Galactose [extracellular space] ⇌ Beta D-Galactose [periplasm]
   Genes: phoE [EC55989_0265] or ompF [EC55989_0978] or ompN [EC55989_1512] or ompC [EC55989_2470]

121. L-galactonate transport via diffusion (extracellular to periplasm) (GALCTNLtex)
   L-Galactonate [extracellular space] ⇌ L-Galactonate [periplasm]
   Genes: ompC [EC55989_2470] or ompN [EC55989_1512] or ompF [EC55989_0978] or phoE [EC55989_0265]

122. D-galactonate transport via diffusion (extracellular to periplasm) (GALCTNtex)
   D-Galactonate [extracellular space] ⇌ D-Galactonate [periplasm]
   Genes: phoE [EC55989_0265] or ompF [EC55989_0978] or ompN [EC55989_1512] or ompC [EC55989_2470]

123. D-galactarte transport via diffusion (extracellular to periplasm) (GALCTtex)
   D-Galactarate [extracellular space] ⇌ D-Galactarate [periplasm]
   Genes: phoE [EC55989_0265] or ompF [EC55989_0978] or ompN [EC55989_1512] or ompC [EC55989_2470]

124. D-gluconate transport via diffusion (extracellular to periplasm) (GLCNtex)
   D-Gluconate [extracellular space] ⇌ D-Gluconate [periplasm]
   Genes: phoE [EC55989_0265] or ompF [EC55989_0978] or ompN [EC55989_1512] or ompC [EC55989_2470]

125. Galactitol transport via diffusion (extracellular to periplasm) (GALTtex)
   Galactitol [extracellular space] ⇌ Galactitol [periplasm]
   Genes: phoE [EC55989_0265] or ompF [EC55989_0978] or ompN [EC55989_1512] or ompC [EC55989_2470]

126. D-glucarate transport via diffusion (extracellular to periplasm) (GLCRtex)
   D-Glucarate [extracellular space] ⇌ D-Glucarate [periplasm]
   Genes: phoE [EC55989_0265] or ompF [EC55989_0978] or ompN [EC55989_1512] or ompC [EC55989_2470]

127. D-galacturonate transport via diffusion (extracellular to periplasm) (GALURtex)
   D-Galacturonate [extracellular space] ⇌ D-Galacturonate [periplasm]
   Genes: phoE [EC55989_0265] or ompF [EC55989_0978] or ompN [EC55989_1512] or ompC [EC55989_2470]

128. D-glucuronate 1-phosphate transport via diffusion (extracellular to periplasm) (GLCUR1Ptex)
   D-Glucuronate 1-phosphate [extracellular space] ⇌ D-Glucuronate 1-phosphate [periplasm]
   Genes: phoE [EC55989_0265] or ompF [EC55989_0978] or ompN [EC55989_1512] or ompC [EC55989_2470]

129. D-galactose transport via diffusion (extracellular to periplasm) (GALtex)
   D-Galactose [extracellular space] ⇌ D-Galactose [periplasm]
   Genes: phoE [EC55989_0265] or ompF [EC55989_0978] or ompN [EC55989_1512] or ompC [EC55989_2470]

130. D-glucosamine 6-phosphate transport via diffusion (extracellular to periplasm) (GAMAN6Ptex)
   D-Glucosamine 6-phosphate [extracellular space] ⇌ D-Glucosamine 6-phosphate [periplasm]
   Genes: phoE [EC55989_0265] or ompF [EC55989_0978] or ompN [EC55989_1512] or ompC [EC55989_2470]

131. D-glucuronat transport via diffusion (extracellular to periplasm) (GLCURtex)
   D-Glucuronate [extracellular space] ⇌ D-Glucuronate [periplasm]
   Genes: phoE [EC55989_0265] or ompF [EC55989_0978] or ompN [EC55989_1512] or ompC [EC55989_2470]

132. Glucose transport via diffusion (extracellular to periplasm) (GLCtex_copy1)
   D-Glucose [extracellular space] ⇌ D-Glucose [periplasm]
   Genes: phoE [EC55989_0265] or ompF [EC55989_0978] or ompN [EC55989_1512] or ompC [EC55989_2470]

133. D-glucosamine transport via diffusion (extracellular to periplasm) (GAMtex)
   D-Glucosamine [extracellular space] ⇌ D-Glucosamine [periplasm]
   Genes: phoE [EC55989_0265] or ompF [EC55989_0978] or ompN [EC55989_1512] or ompC [EC55989_2470]

134. Gamma-butyrobetaine transport via diffusion (extracellular to periplasm) (GBBTNtex)
   Gamma-butyrobetaine [extracellular space] ⇌ Gamma-butyrobetaine [periplasm]
   Genes: phoE [EC55989_0265] or ompF [EC55989_0978] or ompN [EC55989_1512] or ompC [EC55989_2470]